Relations of Homo sapiens NPAT in Comparative Toxicogenomics Database, through Pathway Commons
Gene-to-gene relations here were derived automatically, often by joining two papers through a shared chemical. They need not mean that one gene acts on the other.

NPAT is affected by CGP 52608 [PMID 28238834]; FR900359 [PMID 37730182]; Lactic Acid [PMID 30851411]; acrolein [PMID 32699268]; alpha-pinene [PMID 32699268]; butanal [PMID 26079696]; clorgyline [PMID 19691856]; dicrotophos [PMID 28302478]; doxorubicin [PMID 29803840]; formaldehyde [PMID 20655997]; methyl methanesulfonate [PMID 23649840]; methylmercury chloride [PMID 28001369]; ozone [PMID 32699268]; paracetamol [PMID 22230336]; sodium arsenite [PMID 12016162]; thimerosal [PMID 16870260]; trichostatin A [PMID 28542535]; valproic acid [PMID 23179753, 27188386, 29154799]; volatile organic compound [PMID 32699268]; vorinostat [PMID 22083351]; zoledronic acid [PMID 20977926].
NPAT is in a complex with RORA.